Regulon: GulR regulon
Organism: Bradyrhizobium sp. BTAi1
Source: RegPrecise 3
Regulator type: Transcription factor
Size: 10 genes in 5 operons
Method: comparative genomics reconstruction; positions are relative to the first gene's start codon
Biological process: Glucarate utilization; Galactarate utilization
Regulator family: LysR
Regulator locus tag: BBta_6486
Regulog: GulR - Rhizobiales

Regulated operons:
Operon uxuP-uxuQ-uxuM
  Site: ATCGATGCAAGTCTTGCATTGAT at -183 (score 6.2)
  uxuP (BBta_0128): Predicted glucuronate /galacturonate TRAP-type transporter, periplasmic component
  uxuQ (BBta_0129): Predicted glucuronate /galacturonate TRAP-type transporter, small permease component
  uxuM (BBta_0130): Predicted glucuronate /galacturonate TRAP-type transporter, large permease component
Operon kdgD-gudD-kgsD-garD
  Site: ATTGATACCGACCCAGCATCAAT at -141 (score 5.2)
  kdgD (BBta_6487): 5-dehydro-4-deoxyglucarate dehydratase (EC 4.2.1.41)
  gudD (BBta_6488): Glucarate dehydratase (EC 4.2.1.40)
  kgsD (BBta_6489): Alpha-ketoglutaric semialdehyde dehydrogenase (EC 1.2.1.26)
  garD (BBta_6490): D-galactarate dehydratase (EC 4.2.1.42)
Operon gulR
  Site: ATCCATGCCGGGGAGGCATCGAT at -21 (score 5.1)
  gulR (BBta_6486): Predicted glucarate/galactarate utilization regulator, LysR family
Operon gudP
  Site: ATCAATCCAATAATTGGATCGAT at -105 (score 6.2)
  gudP (BBta_6485): D-glucarate permease / D-galactarate permease
Operon uxuF
  Site: ATCAATACCGATCCTGCATCGAT at -103 (score 5.9)
  uxuF (BBta_6297): Predicted uronate lactonase, PF10282 family
